Caption: Schematic representation of “Chemokine Signaling” pathway. Downregulated genes (p < 0.05) in endometrial samples from embryo transfer sows compared to sows subjected to artificial insemination are red‐marked. Upregulated genes are green‐marked. Color intensity represents the degree of down‐ or upregulation.
Paper: Context is key: Maternal immune responses to pig allogeneic embryos. Cristina A. Martinez, et al. Mol Reprod Dev. 2022 Aug;89(8):316-324. PMC9542102, F2
Pathway figure: Context is key: Maternal immune responses to pig allogeneic embryos
